H2-T10 (MGI:MGI:95942)
GO-CAM causal activity model. Organism: Mus musculus.

Annotated activities:
- H2-T10 acts causally upstream of or within inner ear development [PMID 21795542]